Organisms with evidence: Neomoorella thermoacetica, Pseudomonas putida, Methanosarcina barkeri
Source: MetaCyc
The source copy stores no step order; order and directions below are inferred from shared metabolites.

Reaction steps:
1. carbon tetrachloride + 6 reduced putidaredoxin [iron-sulfur] cluster + 5 H+ + oxygen => chloroform + chloride + 6 oxidized putidaredoxin [iron-sulfur] cluster + 2 H2O (EC 1.14.15.-)
   enzyme: carbon tetrachloride dehalogenase [Moorella thermoacetica], encoded by acsD (Q07341) + acsC (Q07340)
   enzyme: cytochrome P-450cam [Pseudomonas putida], encoded by camC (P00183)
   enzyme: cometabolic reductive dechlorination of carbon tetrachloride, gene not recorded (protein α subunit + β subunit + γ subunit)
   enzyme: cytochrome P-450cam [Methanosarcina barkeri], encoded by mcrG, mcrB, mcrA
2. chloroform + a reduced unknown electron carrier => dichloromethane + chloride + an oxidized unknown electron carrier + H+
   enzyme: cometabolic reductive dechlorination of chloroform, gene not recorded (protein α subunit + β subunit + γ subunit)
   enzyme: chloroform dehalogenase [Moorella thermoacetica], encoded by acsD (Q07341) + acsC (Q07340)
   enzyme: chloroform dehalogenase [Methanosarcina barkeri], encoded by mcrG, mcrB, mcrA
3. dichloromethane + a reduced unknown electron carrier => methyl chloride + chloride + an oxidized unknown electron carrier + H+
   enzyme: cometabolic reductive dechlorination of dichloromethane, gene not recorded (protein α subunit + β subunit + γ subunit)
   enzyme: cometabolic reductive dechlorination of dichloromethane [Methanosarcina barkeri], encoded by mcrG, mcrB, mcrA
4. methyl chloride + a reduced unknown electron carrier => methane + chloride + an oxidized unknown electron carrier + H+
   enzyme: cometabolic reductive dechlorination of methyl chloride, gene not recorded (protein α subunit + β subunit + γ subunit)
   enzyme: cometabolic reductive dechlorination of methyl chloride [Methanosarcina barkeri], encoded by mcrG, mcrB, mcrA

Genes (6): acsD, acsC, camC, mcrG, mcrB, mcrA

The pathway described above is: carbon tetrachloride degradation I

Identifier: PWY-5370
Pathway class: Carbon Tetrachloride Degradation
Expected taxonomic range: Archaea; Bacteria
